Pathway or functional system: TCA cycle, glyoxylate bypass
Species: Bacteria and Archaea
Database: COG database 2024

Orthologous groups:
- AceA: Isocitrate lyase (COG2224; category energy production and conversion; PDB 1DQU)
- AceB: Malate synthase (COG2225; category energy production and conversion; PDB 1D8C)
